Ancestral Ca2+ Signaling Machinery in Early Animal and Fungal Evolution
Ancestral Ca2+ Signaling Machinery in Early Animal and Fungal Evolution. Xinjiang Cai, et al. Mol Biol Evol. 2012 Jan;29(1):91-100. PMC4037924, F1

Schematic representation of Ca2+signaling machineries in animals and fungi. (A) Animal Ca2+signaling machinery. Ca2+ concentration in animal cells is tightly regulated by various Ca2+ permeable channels, Ca2+ ATPases and exchangers at the plasma membrane and the intracellular compartments. (B) Fungal Ca2+signaling machinery. Ca2+ homeostasis is controlled by a relatively simpler system in fungi. (C) The eukaryotic tree of life showing the phylogenetic relationship of species in early animal and fungal evolution in Opisthokonta (; ). The black arrows indicate the directions of Ca2+ fluxes across the membranes. Abbreviations used: CAX, Ca2+/H+ exchanger; CatSper, sperm-associated cation channel; CaV, voltage-gated Ca2+ channel; Cch1, Ca2+ channel protein 1; CNG, cyclic nucleotide–gated channel; IP3R, inositol 1,4,5-trisphosphate receptor; LGC, ligand-gated Ca2+ channel; Letm1, leucine zipper-EF-hand containing transmembrane protein 1; MiCa, mitochondrial Ca2+ channel; Mid1, stretch-activated cation channel; NC(K)X, Na+/Ca2+ (K+-dependent) exchanger; Orai, Orai Ca2+ release–activated Ca2+ channel; PMC, vacuole Ca2+ ATPase; PMCA, plasma membrane Ca2+ ATPase; PMR, yeast P-type Ca2+ ATPase; RyR, ryanodine receptor; SERCA, sarco/ER Ca2+ ATPase; SPCA, secretory pathway Ca2+ ATPase; STIM, stromal interaction molecule; TPC, two-pore channel; TRP, transient receptor potential channel; YVC1, yeast vacuolar channel protein.

Automatic matches of the figure's words to Homo sapiens gene names (unchecked): MID1, CA1, MICA, SAMD9L, LETM1
